Text mining of the figure suggests these Homo sapiens genes: TRIM38, IRF3, IRF7

Caption: Viral hijacking of the host SUMO pathway: RNA and DNA viruses exploit host SUMOylation to regulate replication and immune evasion. Influenza A virus uses SUMO-E2 to enhance early gene transcription, while TRIM38-mediated SUMOylation of RIG-I and MDA5 modulates IFN responses. DNA viruses such as HPV16 and HSV-1 recruit SUMO enzymes to control p53 degradation and suppress IRF3/NF-κB activation, facilitating viral gene expression and replication
Paper: Pathogen-induced hijacking of host SUMOylation: from molecular mechanisms and prospects for therapeutic modulation. Sandhya Padmakumar, et al. Front Immunol. 2025 Dec 01;16(NA). PMC12702859, F2
Pathway figure: Viral hijacking of the host SUMO pathway: RNA and DNA viruses exploit host SUMOylation to regulate replication and immune evasion
